A drug

## Properties
* Formula: C16H24N2. C6H8O7
* Exact mass: 436.2210
* Mol weight: 436.50

## Efficacy
* Antitussive

The drug described above: Isoaminile citrate (JAN)
KEGG drug D01490

## Classification
* Anatomical Therapeutic Chemical (ATC) classification > R RESPIRATORY SYSTEM > R05 COUGH AND COLD PREPARATIONS > R05D COUGH SUPPRESSANTS, EXCL. COMBINATIONS WITH EXPECTORANTS > R05DB Other cough suppressants > R05DB04 Isoaminile

## Comment
* ATC code: R05DB04
* Chemical structure group: DG01083

## Cross-references
* CAS: 28416-66-2
* PubChem: 7848553
* LigandBox: D01490
* NIKKAJI: J262.662D
